A drug

## Properties
* Formula: C28H38O7
* Exact mass: 486.2618
* Mol weight: 486.60

## Efficacy
* Anti-inflammatory, Glucocorticoid receptor agonist

## Targets
* NR3C1 (GR)

## Pathways of the targets
* Neuroactive ligand-receptor interaction (hsa04080)

## Class
* Anti-inflammatory
* DG01955  Corticosteroid
* DG02068  Glucocorticoid
* Dermatological agent
* DG03243  Atopic dermatitis agent

Name of this drug: Prednisolone valerate acetate (JAN)
KEGG drug D03301
Also called: PDL; Spirazon (TN)

## Classification
* Anatomical Therapeutic Chemical (ATC) classification > A ALIMENTARY TRACT AND METABOLISM > A01 STOMATOLOGICAL PREPARATIONS > A01A STOMATOLOGICAL PREPARATIONS > A01AC Corticosteroids for local oral treatment > A01AC04 Prednisolone
* Anatomical Therapeutic Chemical (ATC) classification > A ALIMENTARY TRACT AND METABOLISM > A07 ANTIDIARRHEALS, INTESTINAL ANTIINFLAMMATORY/ANTIINFECTIVE AGENTS > A07E INTESTINAL ANTIINFLAMMATORY AGENTS > A07EA Corticosteroids acting locally > A07EA01 Prednisolone
* Anatomical Therapeutic Chemical (ATC) classification > C CARDIOVASCULAR SYSTEM > C05 VASOPROTECTIVES > C05A AGENTS FOR TREATMENT OF HEMORRHOIDS AND ANAL FISSURES FOR TOPICAL USE > C05AA Corticosteroids > C05AA04 Prednisolone
* Anatomical Therapeutic Chemical (ATC) classification > D DERMATOLOGICALS > D07 CORTICOSTEROIDS, DERMATOLOGICAL PREPARATIONS > D07A CORTICOSTEROIDS, PLAIN > D07AA Corticosteroids, weak (group I) > D07AA03 Prednisolone
* Anatomical Therapeutic Chemical (ATC) classification > D DERMATOLOGICALS > D07 CORTICOSTEROIDS, DERMATOLOGICAL PREPARATIONS > D07X CORTICOSTEROIDS, OTHER COMBINATIONS > D07XA Corticosteroids, weak, other combinations > D07XA02 Prednisolone
* Anatomical Therapeutic Chemical (ATC) classification > H SYSTEMIC HORMONAL PREPARATIONS, EXCL. SEX HORMONES AND INSULINS > H02 CORTICOSTEROIDS FOR SYSTEMIC USE > H02A CORTICOSTEROIDS FOR SYSTEMIC USE, PLAIN > H02AB Glucocorticoids > H02AB06 Prednisolone
* Anatomical Therapeutic Chemical (ATC) classification > R RESPIRATORY SYSTEM > R01 NASAL PREPARATIONS > R01A DECONGESTANTS AND OTHER NASAL PREPARATIONS FOR TOPICAL USE > R01AD Corticosteroids > R01AD02 Prednisolone
* Anatomical Therapeutic Chemical (ATC) classification > S SENSORY ORGANS > S01 OPHTHALMOLOGICALS > S01B ANTIINFLAMMATORY AGENTS > S01BA Corticosteroids, plain > S01BA04 Prednisolone
* Anatomical Therapeutic Chemical (ATC) classification > S SENSORY ORGANS > S01 OPHTHALMOLOGICALS > S01C ANTIINFLAMMATORY AGENTS AND ANTIINFECTIVES IN COMBINATION > S01CB Corticosteroids/antiinfectives/mydriatics in combination > S01CB02 Prednisolone
* Anatomical Therapeutic Chemical (ATC) classification > S SENSORY ORGANS > S02 OTOLOGICALS > S02B CORTICOSTEROIDS > S02BA Corticosteroids > S02BA03 Prednisolone
* Anatomical Therapeutic Chemical (ATC) classification > S SENSORY ORGANS > S03 OPHTHALMOLOGICAL AND OTOLOGICAL PREPARATIONS > S03B CORTICOSTEROIDS > S03BA Corticosteroids > S03BA02 Prednisolone
* USP drug classification > Hormonal Agents, Stimulant/Replacement/Modifying (Adrenal) > Prednisolone
* USP drug classification > Ophthalmic Agents > Ophthalmic Anti-inflammatories > Glucocorticoids, Ophthalmic > Prednisolone
* Therapeutic category of drugs in Japan > 2  Agents affecting individual organs > 26  Epidermides > 264  Analgesics, anti-itchings, astringents, anti-inflammatory agents > 2646  Adrenocorticotropic hormones
* Classification of Japanese OTC drugs > Agents for integumentary system > 57 Analgesic, antipruritic, astringent, and anti-inflammatory remedies (incl. gel patches)
* Risk category of Japanese OTC drugs > Designated second-class OTC drugs > Inorganic and organic chemicals > Prednisolone valerate
* Risk category of Japanese OTC drugs > Second-class OTC drugs > Inorganic and organic chemicals > Prednisolone acetate
* Risk category of Japanese OTC drugs > Second-class OTC drugs > Inorganic and organic chemicals > Prednisolone valerate
* Drug groups > Anti-inflammatory > DG01955  Corticosteroid > DG02068  Glucocorticoid > DG00093  Prednisolone
* Drug groups > Dermatological agent > DG03243  Atopic dermatitis agent
* Drug classes > Anti-inflammatory > DG01955  Corticosteroid
* Drug classes > Dermatological agent > DG03243  Atopic dermatitis agent
* Target-based classification of drugs > Nuclear receptors > Estrogen like receptors > 3-Ketosteroid receptor > NR3C1 (GR)
* Topical steroids potency [br08317.html] > Classification in Japan
* Rx-to-OTC switch list in Japan [br08314.html]

## Comment
* Therapeutic category: 2646
* ATC code: A01AC04 A07EA01 C05AA04 D07AA03 D07XA02 H02AB06 R01AD02 S01BA04 S01CB02 S02BA03 S03BA02
* Chemical structure group: DG00093
* Product (DG00093): D00472<JP/US> D00980<JP/US> D00981<US> D01239<JP> D03301<JP>

## Cross-references
* CAS: 72064-79-0
* PubChem: 17397452
* LigandBox: D03301
* J-GLOBAL: J67.022G
